Pathway: L-arginine biosynthesis
Organism: Corynebacterium glutamicum (Brevibacterium saccharolyticum)

Class: Amino-acid biosynthesis

Sub-pathway: L-ornithine and N-acetyl-L-glutamate from L-glutamate and N(2)-acetyl-L-ornithine (cyclic)
Step 1 of 1: Arginine biosynthesis bifunctional protein ArgJ, gene argJ, UniProt P62058, EC 2.3.1.35, 2.3.1.1
  N(2)-acetyl-L-ornithine + L-glutamate = N-acetyl-L-glutamate + L-ornithine [RHEA:15349]
  L-glutamate + acetyl-CoA = N-acetyl-L-glutamate + CoA + H(+) [RHEA:24292]
  Location: Cytoplasm
  Function: Catalyzes two activities which are involved in the cyclic version of arginine biosynthesis: the synthesis of N-acetylglutamate from glutamate and acetyl-CoA as the acetyl donor, and of ornithine by transacetylation between N(2)-acetylornithine and glutamate.
  Evidence for the pathway: by sequence model

Sub-pathway: N(2)-acetyl-L-ornithine from L-glutamate
Step 1 of 4: Arginine biosynthesis bifunctional protein ArgJ, gene argJ, UniProt P62058, EC 2.3.1.35, 2.3.1.1
  N(2)-acetyl-L-ornithine + L-glutamate = N-acetyl-L-glutamate + L-ornithine [RHEA:15349]
  L-glutamate + acetyl-CoA = N-acetyl-L-glutamate + CoA + H(+) [RHEA:24292]
  Location: Cytoplasm
  Function: Catalyzes two activities which are involved in the cyclic version of arginine biosynthesis: the synthesis of N-acetylglutamate from glutamate and acetyl-CoA as the acetyl donor, and of ornithine by transacetylation between N(2)-acetylornithine and glutamate.
  Evidence for the pathway: by sequence model
